microRNA: rno-miR-194-5p
Species: Rattus norvegicus
Database: miRTarBase
Content: experimentally tested microRNA to target interactions; genes are those of the organism named

Repressed targets with strong evidence (3):
- Lif (LIF, interleukin 6 family cytokine): Luciferase reporter assay, Western blotting, qRT-PCR; PMID 31700002
- Stat1 (signal transducer and activator of transcription 1): Luciferase reporter assay, Western blotting, qRT-PCR; PMID 31700002
- Thbs1 (thrombospondin 1): Luciferase reporter assay, Western blotting, qRT-PCR; PMID 31700002
